glutamate/aspartate transport system permease protein
KEGG ortholog K10003
Symbol: gltJ, aatQ

## Pathways
ABC transporters (map02010)
Two-component system (map02020)

## Functional classification
KEGG Orthology (KO) > Brite Hierarchies > Protein families: signaling and cellular processes > Transporters
Transporters > ABC transporters, prokaryotic type > Phosphate and amino acid transporters > Glutamate/aspartate transporter

## Genes in model organisms
Escherichia coli K-12 MG1655: gltJ
Pseudomonas aeruginosa PAO1: PA1341

## Cross-references
COG: COG0765
TC: 3.A.1.3.4 3.A.1.3.19 3.A.1.3.22

## References
Walshaw DL et al. Distribution of a sub-class of bacterial ABC polar amino acid transporter and identification of an N-terminal region involved in solute specificity. FEBS Lett 414:397-401 (1997) PMID:9315727
Willis RC and Furlong CE. Purification and properties of a periplasmic glutamate-aspartate binding protein from Escherichia coli K12 strain W3092. J Biol Chem 250:2574-80 (1975) PMID:1091635
